Glucose-6-phosphate isomerase, anomerase and epimerase activites of GPI (Human)
GO-CAM causal activity model. Organism: Homo sapiens.

Activities:
1. glucokinase activity, enabled by HK1 [GO_REF:0000024]
   D-glucopyranose (located in cytosol) => alpha-D-glucose 6-phosphate(2-) (located in cytosol) + beta-D-glucose 6-phosphate(2-) (located in cytosol) + D-glucopyranose 6-phosphate(2-) (located in cytosol) [GO_REF:0000024]
   occurs in: cytosol [GO_REF:0000044]
   part of: glycolytic process [GO_REF:0000107]
2. racemase and epimerase activity, acting on carbohydrates and derivatives, enabled by GPI [GO_REF:0000024]
   D-glucopyranose 6-phosphate(2-) (located in cytosol) => D-mannopyranose 6-phosphate(2-) [SGD:S000000400]
   occurs in: cytosol [GO_REF:0000033]
   part of: glucose 6-phosphate metabolic process [GO_REF:0000024]
3. glucose-6-phosphate 1-epimerase activity, enabled by GPI [GO_REF:0000024]
   alpha-D-glucose 6-phosphate(2-) (located in cytosol) => beta-D-glucose 6-phosphate(2-) (located in cytosol) [SGD:S000000400]
   occurs in: cytosol [GO_REF:0000033]
   part of: glucose 6-phosphate metabolic process [GO_REF:0000024]
4. glucose-6-phosphate 1-epimerase activity, enabled by GPI [GO_REF:0000024]
   beta-D-glucose 6-phosphate(2-) (located in cytosol) => alpha-D-glucose 6-phosphate(2-) (located in cytosol) [SGD:S000000400]
   occurs in: cytosol [GO_REF:0000033]
   part of: glucose 6-phosphate metabolic process [GO_REF:0000024]
5. glucose-6-phosphate isomerase activity, enabled by GPI [PMID 28803808]
   alpha-D-glucose 6-phosphate(2-) (located in cytosol) => beta-D-fructofuranose 6-phosphate(2-) [PMID 28803808, SGD:S000000400]
   occurs in: cytosol [GO_REF:0000033]
   part of: glycolytic process [GO_REF:0000107]

Gene products: GPI, HK1